Source: MetaCyc pathway diagram

Processes:
1. NaMN + 5,6-dimethylbenzimidazole => H+ + nicotinate + α-ribazole 5'-phosphate
   catalysed by: CobT; nicotinate D-ribonucleotide:phenol phospho-D-ribosyltransferase (ArsA, ArsB); CobU
2. α-ribazole 5'-phosphate + adenosylcobinamide-GDP => GMP + adenosylcobalamin 5'-phosphate + H+
   catalysed by: CobS [plasma membrane]; CobV
3. adenosylcobalamin 5'-phosphate + H2O => adenosylcobalamin + phosphate
   catalysed by: CbiS; CobZ; CobC

Pathway name: adenosylcobalamin biosynthesis from adenosylcobinamide-GDP I

Identifier: PWY-5509
